Reaction: peptidylproline cis-trans-isomerase
KEGG reaction R04273

Equation:
Peptidylproline (omega=180) <=> Peptidylproline (omega=0)

Compounds:
  Peptidylproline (omega=0) (C03633, C6H8N2O2R2)
  Peptidylproline (omega=180) (C03798, C6H8N2O2R2)

Substrate-product pairs:
  Peptidylproline (omega=0) / Peptidylproline (omega=180) (RC01113)

Enzymes:
  peptidylprolyl isomerase (EC 5.2.1.8)

Cross-references:
  RHEA: 16240
